Pathway: adenosylcobalamin biosynthesis
Organism: Crocosphaera subtropica (strain ATCC 51142 / BH68) (Cyanothece sp. (strain ATCC 51142))

Class: Cofactor biosynthesis

Member: Cobyric acid synthase, gene cobQ (cce_3359), UniProt B1WYU3
  Function: Catalyzes amidations at positions B, D, E, and G on adenosylcobyrinic A,C-diamide. NH(2) groups are provided by glutamine, and one molecule of ATP is hydrogenolyzed for each amidation.
  Evidence for the pathway: by sequence model
